References for The Lactacin X (Lactacin X) Family (TC 1.C.26)

Allison, G.E., C. Fremaux and T.R. Klaenhammer (1994). Expansion of bacteriocin activity and host range upon complementation of two peptides encoded within the lactacin F operon. J. Bacteriol. 176: 2235-2241.
Diep, D.B., L.S. Håvarstein and I.F. Nes (1995). A bacteriocin-like peptide induces bacteriocin synthesis in Lactobacillus plantarum C11. Mol. Microbiol. 18: 631-639.
Klaenhammer, T.R. (1993). Genetics of bacteriocins produced by lactic acid bacteria. FEMS Microbiol. Rev. 12: 39-85.
Nes, I.F., D.B. Diep, L.S. Håvarstein, M.B. Brurberg, V. Eijsink and H. Holo (1996). Biosynthesis of bacteriocins in lactic acid bacteria. Antonie van Leeuwenhoek 70: 113-128.
Sahl, H.-G. and G. Bierbaum (1998). Lantibiotics: biosynthesis and biological activities of uniquely modified peptides from Gram-positive bacteria. Annu. Rev. Microbiol. 52: 41-79.
Venema, K., G. Venema and J. Kok (1995). Lactococcal bacteriocins: mode of action and immunity. Trends Microbiol. 3: 299-304.